MNXR100370: GLYt7 LPAREN 311 RPAREN r

Reaction: 3 Na(+) [side 1] + glycine [side 1] + chloride [side 1] = 3 Na(+) [side 2] + glycine [side 2] + chloride [side 2]
Mass and charge balanced. Transport between compartments.
Compounds:
- Na(+) (MNXM27; chebi:29101), Na, charge 1, SMILES [Na+]
- glycine (MNXM29; chebi:57305), C2H5NO2, charge 0, SMILES [NH3+]CC(=O)[O-]
- chloride (MNXM735978; chebi:17996), Cl, charge -1, SMILES [Cl-]

The same reaction in each source database:
- BiGG GLYt7_311_r (GLYt7 LPAREN 311 RPAREN r): Chloride [cytosol] + Glycine [cytosol] + 3 Sodium [cytosol] = Chloride [extracellular] + Glycine [extracellular] + 3 Sodium [extracellular]
- Rhea 70695: glycine(out) + chloride(out) + 3 Na(+)(out) = glycine(in) + chloride(in) + 3 Na(+)(in)
- VMH GLYt7_311_r: 3 Sodium [extracellular] + Glycine [extracellular] + Chloride [extracellular] => 3 Sodium [cytosol] + Glycine [cytosol] + Chloride [cytosol]
